EC 7.2.2.13: Na+/K+-exchanging ATPase (BRENDA) (part 5 of 12)
Reaction: ATP + H2O + Na+[side 1] + K+[side 2] = ADP + phosphate + Na+[side 2] + K+[side 1]

Inhibitors (-) (continued):
- Ouabain; Macrobrachium olfersii, Oryctolagus cuniculus, Rattus norvegicus, Homo sapiens, Sus scrofa, Mus musculus, Lithobates catesbeianus, Callinectes sapidus, Macrobrachium amazonicum, Callinectes danae, Salmo salar, Ovis aries, Bos taurus, Cavia porcellus, Gallus gallus, Trachemys scripta [Furriel 2001, de Lima Santos 2003, Petrushanko 2006, Kreydiyyeh 2006, Liang 2006, White 2006, Wang Xue 2005, Peluffo 2004b, Periyasamy 2005, Morrill 2005, Li 2006, Chen 2009, Benziane 2008, Musch 2008, Kasturi 2008, Belli 2009, Silva 2008, McCormick 2008, Duerr 2009, Zhang 2009b, Ghosh 2009, Pereyra-Alfonso 2008, Garcia 2009, Desfrere 2009, Radzyukevich 2009]
- Ouabain; further papers [Mehter 2009, Chen 2010, Benziane 2009, Feng 2011, Garcia 2010, Botta 2010, Holm 2015, Sibarov 2012, Oliveira 2015, Dias 2014, Laursen 2015, Thundathil 2012, Gregersen 2016, Liang 2017, Stecyk 2017, Fabri 2019]
- Ouabain (55% inhibition at 0.02 mM); Rattus norvegicus [de Juan-Sanz 2013]
- Ouabain (6.1% inhibition at 0.01 mM); Rattus norvegicus [Berret 2013]
- Ouabain (73% inhibition at 3 mM); Macrobrachium rosenbergii [Franca 2013]
- Ouabain (76.4% residual activity at 3 mM); Cardisoma guanhumi [Farias 2017]
- Ouabain (Na+/K+-ATPase specific inhibitor); Takifugu obscurus [Li 2014]
- Ouabain (a cardiac glycoside derived from Strophanthus gratus, ouabain is deeply inserted into the transmembrane domain with the lactone ring very close to the bound K+. Low-affinity ouabain-bound state due to antagonism between ouabain and K+. The closure of the binding cavity confers a high affinity, homology model for the high affinity state, structures, overview. Binding of sugar moiety and steroid core, overveiw); Squalus acanthias [Ogawa 2009]
- Ouabain (about 30% inhibition at 2 mM); Rattus norvegicus [Sepp 2014]
- Ouabain (about 50% inhibition at 3 mM, ouabain inhibition increases about 80% in the presence of NH4+ with a 3fold lower KI value); Xiphopenaeus kroyeri [Leone 2015]
- Ouabain (about 70% inhibition at 3 mM); Clibanarius vittatus [Antunes 2017]
- Ouabain (complete inhibition at 0.001 mM); Oryctolagus cuniculus [Gramigni 2009]
- Ouabain (enzyme from anterior intestine is ten-fold more sensitive than enzymes from pyloric caeca and posterior intestine); Sparus aurata [Almansa 2001]
- Ouabain (g-strophanthin); Rhinella marina [Horisberger 2004, Capendeguy 2005]
- Ouabain (inhibition of enzyme, enhancement of the acidification of the late endosome); Homo sapiens [Feldmann 2007]
- Ouabain (interaction is dependent on the conformation and phosphorylation state of the protein); Mammalia [Martin 2005]
- Ouabain (ouabain does not affect TNF-alpha-induced mRNA expression but inhibits TNF-alpha-induced protein expression); Homo sapiens [Takada 2009]
- Ouabain (ouabain triggers an apoptotic cascade that involves NCX and CaMKII as a downstream effector. Ouabain simultaneously activates an antiapoptotic cascade involving PI3K/AKT which is however, insufficient to completely repress apoptosis. The NCX inhibitor KB-R7943 and by the CaMKII inhibitors, KN93 and AIP prevent ouabain-induced apoptosis without affecting inotropy. Ouabain produces in the cat at 25 nM a 43% decrease in cell viability due to apoptosis and necrosis); Felis catus [Sapia 2010]
- Ouabain (ouabain triggers an apoptotic cascade that involves NCX and CaMKII as a downstream effector. Ouabain simultaneously activates an antiapoptotic cascade involving PI3K/AKT which is however, insufficient to completely repress apoptosis. The NCX inhibitor KB-R7943 and by the CaMKII inhibitors, KN93 and AIP prevent ouabain-induced apoptosis without affecting inotropy. Ouabain produces in the rat at 0.002 mM a 43% decrease in cell viability due to apoptosis and necrosis); Rattus norvegicus [Sapia 2010]
- Ouabain (ouabain triggers an apoptotic cascade that involves NCX and CaMKII as a downstream effector. Ouabain simultaneously activates an antiapoptotic cascade involving PI3K/AKT which is however, insufficient to completely repress apoptosis.The NCX inhibitor KB-R7943 and by the CaMKII inhibitors, KN93 and AIP prevent ouabain-induced apoptosis without affecting inotropy); Mus musculus [Sapia 2010]
- Ouabain (ouabain up to 1 mM decreases silkworm ATPase activity to 42% of the maximal ATPase activity in presence of 10 mM NaCl and 30 mM KCl); Bombyx mori [Homareda 2010]
- Ouabain (specific inhibitor); Rattus norvegicus, Sus scrofa, Homo sapiens [Sampaio 2018, El Moussawi 2018]
- Ouabain (up to 67% inhibition in absence of NH4+); Clibanarius vittatus [Goncalves 2006]
- Ouabain (up to 87% inhibition); Callinectes ornatus [Garcon 2007]
- oubain; Cavia porcellus, Cyprinus carpio, Rattus norvegicus, Mus musculus, Macrobrachium rosenbergii, Mammalia, Bos taurus, Homo sapiens, Sus scrofa [Post 1965, Shimura 1998, Brodsky 1990, Dobretsov 1996, Wilder 2000, Ver 1995, Robinson 1979, Schuurman 1981, Hara 1986]
- oubain (K+ completely abolishes oubain binding to alpha1-beta1 isoenzymes. Residual oubain binding is still observed at high K+ concentrations for alpha2-beta1 and alpha3-beta1 complexes); Homo sapiens [Crambert 2000]
- oubain (K+ protects against inhibition, probably due to phosphorylating effect); Mammalia [Skou 1988]
- oubain (half-maximal inhibition at 0.1 mM); Rhinella marina [Cortas 1971]
- oubain (quantitative aspects of the interaction between oubain and the enzyme in vitro); Rattus norvegicus [Akera 1971]
- oubain (the IC50 value is higher in neonates than in children); Homo sapiens [Vasarhelyi 1998]
- oubain (two apparently different oubain binding sites); Bos taurus [Taniguchi 1972]
- p-chloro-diphenyl diselenide (i.e. (p-ClC6H4Se)2, activity is restored by DTT); Rattus norvegicus [Bruening 2009]
- p-methoxyl-diphenyl diselenide (i.e. (p-CH3OC6H4Se)2, activity is restored by DTT); Rattus norvegicus [Bruening 2009]
- palytoxin; Ovis aries [Su 2004]
- palytoxin (mild, non-toxic, exposures to the Na+/K+-ATPase inhibitor palytoxin synergistically sensitizes the vulnerability of neurons to normally non-toxic concentrations of domoic acid, leaving NMDA receptor-mediated excitotoxic response unaltered. Palytoxin causes a voltage-sensitive Na+ channel-independent increase in intracellular Na+. Enhancement of the excitotoxic response to domoic acid by palytoxin is time-dependent and is not affected by gene expression inhibitors); Rattus norvegicus [Perez-Gomez 2010]
- panaxatriol; Sus scrofa [Wu 2018]
- Pb2+ (inhibitory effect of Pb2+ on the transport cycle of the Na+,K+-ATPase, overview. Pb2+ inhibits cycling of the enzyme, but it does not affect cytoplasmic Na+ binding and release of Na+ ions at the extracellular side at concentrations below 0.010 mM); Oryctolagus cuniculus [Gramigni 2009]
- PCMB; Mammalia [Schuurman 1981]
- perillyl alcohol (a monoterpene, inhibits Na/K-ATPase showing a noncompetitive inhibition profile to Na+ and K+ and an uncompetitive inhibition towards ATP. The generated electrochemical gradient is essential for a number of other cellular functions); Homo sapiens [Garcia 2010]
- perillyl alcohol (a monoterpene, inhibits Na/K-ATPase, non-competitive inhibition for Na+ and K+ and an uncompetitive inhibition for ATP in brain and kidney); Cavia porcellus [Garcia 2010]
- polygalacic acid (from dried roots of Platycodon grandiflorum); Sus scrofa [Chen 2010]
- PP1 (Src kinase inhibitor); Mus musculus [Wang Xue 2005]
- prostaglandin E2; Homo sapiens [El Moussawi 2018]
- prostaglandin E2 (PGE2); Rattus norvegicus [Kreydiyyeh 2006]
- Prostaglandins (negative modulator); Mammalia [Vinciguerra 2005]
- putrescine; Callinectes danae [Silva 2008]
- putrescine (putrescine inhibits (Na+, K+)-ATPase phosphorylation and activity in juvenile and adult shrimp gill); Macrobrachium amazonicum [Lucena 2017]
- reduced glutathione (extracellular and, or intracellular, inhibition of the transport activity of the Na-K pump); Rattus norvegicus [Petrushanko 2006]
- rottlerin; Rattus norvegicus [Nguyen 2009]
- saikosaponin A (from dried roots of Bupleurum chinense or Bupleurum scorzonerifolium); Sus scrofa [Chen 2010]
- sarsasapogenin (from dried roots of Anemarrhena asphodeloides); Sus scrofa [Chen 2010]
- spermidine; Callinectes danae [Silva 2008]
- spermidine (spermidine inhibits (Na+, K+)-ATPase phosphorylation and activity in juvenile and adult shrimp gill); Macrobrachium amazonicum [Lucena 2017]
- spermine; Callinectes danae [Silva 2008]
- strophanthidin (29.6% inhibition at 0.01 mM); Rattus norvegicus [Berret 2013]
- strophanthidin (tyrosine kinase inhibitor, block phosphorylation of alpha-subunit of the Na+,K+-ATPase); Mus musculus [Wang Xue 2005]
- strophantidine; Sus scrofa [Tadini-Buoninsegni 2003]
- superoxide; Oryctolagus cuniculus [White 2006]
- suramin (potent inhibitor, acts on the inside surface of the sodium pump); Homo sapiens [Fortes 1973]
- tetraethylammonium chloride (inhibition of pump current is independent on membrane potential); Rattus norvegicus [Peluffo 2004b]
- thapsigargin; Macrobrachium amazonicum [Fabri 2019]
- theophylline; Macrobrachium amazonicum [Fabri 2019]
- Tumor necrosis factor alpha (TNF-alpha, TNF-alpha affects the Na+-K+ pump via PGE2-dependent pathways); Rattus norvegicus [Kreydiyyeh 2006]
- ursolic acid (from whole plant of Prunella vulgaris with dried flowers); Sus scrofa [Chen 2010]
- uzarigenin; Sus scrofa [Wu 2018]
- vanadate; Mammalia, Sparus aurata [Skou 1988, Almansa 2001]
- vanadate (20fold less sensitive to vanadate than alpha1 and 3; 20 times more sensitive to vanadate than alpha2); Rattus norvegicus [Segall 2001]
- vanadate (epigallocatechin-3-gallate reduces the affinity for vanadate, shifts the equilibrium of E1P and E2P toward E1P, and reduces the rate of the E1P to E2P transition); Sus scrofa [Ochiai 2009]
- Yes kinase (regulator of the Na+,K+-ATPase activity); Mus musculus [Wang Xue 2005]

Ki:
- 0.05 mmol/l with ATP as inhibitor, 0.762 mmol/l with ouabain as inhibitor, 0.00025 mmol/l with o-vanadate as inhibitor; Macrobrachium olfersii [Furriel 2001]
- inhibition kinetics, overview; Cavia porcellus, Homo sapiens [Garcia 2010]
- 0.000157 mM for orthovanadate (at pH 7.4 and 25°C); Xiphopenaeus kroyeri [Leone 2015]
- 0.0002 mM for orthovanadate (at pH 7.4 and 25°C); Macrobrachium rosenbergii [Franca 2013]
- 0.001 mM for orthovanadate (at pH 7.5 and 25°C); Cardisoma guanhumi [Farias 2017]
- 0.0124 mM for Ouabain (at pH 7.4 and 25°C); Macrobrachium rosenbergii [Franca 2013]
- 0.052 mM for Ouabain (at pH 7.5 and 25°C); Cardisoma guanhumi [Farias 2017]
- 0.076 mM for strophanthidin (IC50); Mus musculus [Wang Xue 2005]
- 0.084 mM for Ouabain (at pH 7.4 and 25°C); Xiphopenaeus kroyeri [Leone 2015]
- 0.096 mM for Ouabain (salinity-acclimated shrimp); Macrobrachium amazonicum [Belli 2009]
- 0.117 mM for Ouabain (25°C, pH 7.5); Clibanarius vittatus [Goncalves 2006]
- 0.176 mM for Ouabain (freshwater shrimp); Macrobrachium amazonicum [Belli 2009]
- 0.18 mM for Ouabain (at pH 7.5 and 25°C); Macrobrachium amazonicum [Fabri 2019]
- 0.3031 mM for Ouabain (at pH 7.5 and 25°C); Clibanarius vittatus [Antunes 2017]
- 1.5 mM for perillyl alcohol (pH 7.4, 37°C, Na/K-ATPase-enriched A-127 cell extract); Homo sapiens [Garcia 2010]
- 26.6 mM for tetraethylammonium chloride (half maximum inhibition of Na,K-pump current); Rattus norvegicus [Peluffo 2004b]
- 4 mM for benzyltriethylammonium chloride (half maximum inhibition of Na,K-pump current); Rattus norvegicus [Peluffo 2004b]

References:
[Post 1965] Post, R.L.; Sen, A.K.; Rosenthal, A.S. A phosphorylated intermediate in adenosine triphosphate-dependent sodium potassium transport across kidney membranes (1965), J. Biol. Chem., 240, 1437-1445.
[Shimura 1998] Shimura, M.; Tamai, M.; Akaike, N. Characterization of the electrogenic Na+-K+ pump in horizontal cells isolated from the carp retina (1998), Neuroscience, 86, 233-240.
[Brodsky 1990] Brodsky, J.L.; Guidotti, G. Hydrolytic properties of the (Na+,K+)-ATPase isoenzymes for beta-(2-furyl)acryloyl phosphate. A pseudosubstrate for the sodium pump (1990), Biochem. Biophys. Res. Commun., 172, 1055-1059.
[Vasarhelyi 1998] Vasarhelyi, B.;Ver, A.; Nobilis, A.; Szabo, T.; Tulassay, T. Functional and structural properties of Na+/K+-ATPase enzyme in neonatal erythrocytes (1998), Eur. J. Clin. Invest., 28, 543-545.
[Dobretsov 1996] Dobretsov, M.; Stimers, J.R. Characterization of the Na/K pump current in N20-1 oligodendrocytes (1996), Brain Res., 724, 103-111.
[Wilder 2000] Wilder, M.N.; Huong, D.T.T.; Atmomarsono, M.; Hien, T.T.T.; Phu, T.Q.; Yang, W.J. Characterization of Na/K-ATPase in Macrobrachium rosenbergii and the effect of changing salinity on enzymatic activity (2000), Comp. Biochem. Physiol. A, 125, 377-388.
[Ver 1995] Ver, A.; Csermely, P.; Banyasz, T.; Kovacs, T.; Somogyi, J. Alterations in the properties and isoform ratios of brain Na+/K+-ATPase in streptozotocin diabetic rats (1995), Biochim. Biophys. Acta, 1237, 143-150.
[Crambert 2000] Crambert, G.; Hasler, U.; Beggah, A.T.; Yu, C.; Modyanov, N.N.; Horisberger, J.D.; Lelievre, L.; Geering, K. Transport and pharmacological properties of nine different human Na,K-ATPase isoenzymes (2000), J. Biol. Chem., 275, 1976-1986.
[Robinson 1979] Robinson, J.D.; Flashner, M.S. The (Na+ + K+)-activated ATPase. Enzymic and transport properties (1979), Biochim. Biophys. Acta, 549, 145-176.
[Schuurman 1981] Schuurman, F.; Stekhoven, F.; Bonting, S.L. Transport adenosine triphosphatases: properties and functions (1981), Physiol. Rev., 61, 1-76.
[Taniguchi 1972] Taniguchi, K.; Iida, S. Two apparently different oubain binding sites of (Na+-K+)-ATPase (1972), Biochim. Biophys. Acta, 288, 98-102.
[Skou 1988] Skou, J.C. Overview: the Na,K-pump (1988), Methods Enzymol., 156, 1-25.
[Hara 1986] Hara, Y.; Yamada, J.; Nakao, M. Proton transport catalyzed by the sodium pump. Ouabain-sensitive ATPase activity and the phosphorylation of Na,K-ATPase in the absence of sodium ions (1986), J. Biochem., 99, 531-539.
[Akera 1971] Akera, T. Quantitative aspects of the interaction between ouabain and (Na+ + K+)-activated ATPase in vitro (1971), Biochim. Biophys. Acta, 249, 53-62.
[Fortes 1973] Fortes, P.A.G.; Ellory, J.C.; Lew, V.L. Suramin: a potent ATPase inhibitor acts on the inside surface of the sodium pump (1973), Biochim. Biophys. Acta, 318, 262-272.
[Cortas 1971] Cortas, N.; Walser, M. (Na+ -K+)-activated ATPase in isolated mucosal cells of toad bladder (1971), Biochim. Biophys. Acta, 249, 181-187.
[Su 2004] Su, P.; Scheiner-Bobis, G. Lys691 and Asp714 of the Na+/K+-ATPase a subunit are essential for phosphorylation, dephosphorylation, and enzyme turnover (2004), Biochemistry, 43, 4731-4740.
[Tadini-Buoninsegni 2003] Tadini-Buoninsegni, F.; Nassi, P.; Nediani, C.; Dolfi, A.; Guidelli, R. Investigation of Na(+),K(+)-ATPase on a solid supported membrane: the role of acylphosphatase on the ion transport mechanism (2003), Biochim. Biophys. Acta, 1611, 70-80.
[Furriel 2001] Furriel, R.P.; McNamara, J.C.; Leone, F.A. Nitrophenylphosphate as a tool to characterize gill Na(+), K(+)-ATPase activity in hyperregulating Crustacea (2001), Comp. Biochem. Physiol. A, 130, 665-676.
[de Lima Santos 2003] de Lima Santos, H.; Ciancaglini, P. Kinetic characterization of Na,K-ATPase from rabbit outer renal medulla: properties of the (alpha beta)(2) dimer (2003), Comp. Biochem. Physiol. B, 135, 539-549.
[Segall 2001] Segall, L.; Daly, S.E.; Blostein, R. Mechanistic basis for kinetic differences between the rat alpha 1, alpha 2, and alpha 3 isoforms of the Na,K-ATPase (2001), J. Biol. Chem., 276, 31535-31541.
[Horisberger 2004] Horisberger, J.D.; Kharoubi-Hess, S.; Guennoun, S.; Michielin, O. The Fourth Transmembrane Segment of the Na,K-ATPase a Subunit: A systematic mutagenesis study (2004), J. Biol. Chem., 279, 29542-29550.
[Almansa 2001] Almansa, E.; Sanchez, J.J.; Cozzi, S.; Casariego, M.; Cejas, J.; Diaz, M. Segmental heterogeneity in the biochemical properties of the Na+-K+-ATPase along the intestine of the gilthead seabream (Sparus aurata L.) (2001), J. Comp. Physiol. B, 171, 557-567.
[Petrushanko 2006] Petrushanko, I.; Bogdanov, N.; Bulygina, E.; Grenacher, B.; Leinsoo, T.; Boldyrev, A.; Gassmann, M.; Bogdanova, A. Na-K-ATPase in rat cerebellar granule cells is redox sensitive (2006), Am. J. Physiol. Regul. Integr. Comp. Physiol., 290, R916-925.
[Kreydiyyeh 2006] Kreydiyyeh, S.I.; Markossian, S. Tumor necrosis factor alpha down-regulates the Na+-K+ ATPase and the Na+-K+2Cl- cotransporter in the kidney cortex and medulla (2006), Cytokine, 33, 138-144.
[Liang 2006] Liang, M.; Cai, T.; Tian, J.; Qu, W.; Xie, Z.J. Functional characterization of Src-interacting Na/K-ATPase using RNA interference assay (2006), J. Biol. Chem., 281, 19709-19719.
[White 2006] White, C.; Hamilton, E.; Garcia, A.; Rasmussen, H. PKA inhibits the Na+-K+pump in cadiac myocytes via superoxide (2006), J. Mol. Cell. Cardiol., 41, 744-745.
[Wang Xue 2005] Wang Xue, Q.; Yu Shan, P. Novel regulation of Na, K-ATPase by Src tyrosine kinases in cortical neurons (2005), J. Neurochem., 93, 1515-1523.
[Peluffo 2004b] Peluffo, R.D.; Hara, Y.; Berlin, J.R. Quaternary organic amines inhibit Na,K pump current in a voltage-dependent manner: direct evidence of an extracellular access channel in the Na,K-ATPase (2004), J. Gen. Physiol., 123, 249-263.
[Capendeguy 2005] Capendeguy, O.; Horisberger, J.D. The role of the third extracellular loop of the Na+,K+-ATPase alpha subunit in a luminal gating mechanism (2005), J. Physiol., 565, 207-218.
[Periyasamy 2005] Periyasamy, S.M.; Liu, J.; Tanta, F.; Kabak, B.; Wakefield, B.; Malhotra, D.; Kennedy, D.J.; Nadoor, A.; Fedorova, O.V.; Gunning, W.; Xie, Z.; Bagrov, A.Y.; Shapiro, J.I. Salt loading induces redistribution of the plasmalemmal Na/K-ATPase in proximal tubule cells (2005), Kidney Int., 67, 1868-1877.
[Martin 2005] Martin, D.W. Structure-function relationships in the Na+,K+-pump (2005), Semin. Nephrol., 25, 282-291.
[Vinciguerra 2005] Vinciguerra, M.; Mordasini, D.; Vandewalle, A.; Feraille, E. Hormonal and nonhormonal mechanisms of regulation of the NA,K-pump in collecting duct principal cells (2005), Semin. Nephrol., 25, 312-321.
[Morrill 2005] Morrill, G.A.; Erlichman, J.; Gutierrez-Juarez, R.; Kostellow, A.B. The steroid-binding subunit of the Na/K-ATPase as a progesterone receptor on the amphibian oocyte plasma membrane (2005), Steroids, 70, 933-945.
[Feldmann 2007] Feldmann, T.; Glukmann, V.; Medvenev, E.; Shpolansky, U.; Galili, D.; Lichtstein, D.; Rosen, H. Role of endosomal Na+-K+-ATPase and cardiac steroids in the regulation of endocytosis (2007), Am. J. Physiol. Cell Physiol., 293, C885-C896.
[Goncalves 2006] Goncalves, R.R.; Masui, D.C.; McNamara, J.C.; Mantelatto, F.L.; Garcon, D.P.; Furriel, R.P.; Leone, F.A. A kinetic study of the gill (Na+, K+)-ATPase, and its role in ammonia excretion in the intertidal hermit crab, Clibanarius vittatus (2006), Comp. Biochem. Physiol. A, 145A, 346-356.
[Garcon 2007] Garcon, D.P.; Masui, D.C.; Mantelatto, F.L.; McNamara, J.C.; Furriel, R.P.; Leone, F.A. K+ and NH+4 modulate gill (Na+,K+)-ATPase activity in the blue crab, Callinectes ornatus: Fine tuning of ammonia excretion (2007), Comp. Biochem. Physiol. A, 147A, 145-155.
[Li 2006] Li, T.; Roer, R.; Vana, M.; Pate, S.; Check, J. Gill area, permeability and Na+,K+ -ATPase activity as a function of size and salinity in the blue crab, Callinectes sapidus (2006), J. Exp. Zool. A, 305, 233-245.
[Chen 2009] Chen, R.J.; Chung, T.Y.; Li, F.Y.; Lin, N.H.; Tzen, J.T. Effect of sugar positions in ginsenosides and their inhibitory potency on Na+/K+-ATPase activity (2009), Acta Pharmacol. Sin., 30, 61-69.
[Benziane 2008] Benziane, B.; Chibalin, A.V. Frontiers: skeletal muscle sodium pump regulation: a translocation paradigm (2008), Am. J. Physiol. Endocrinol. Metab., 295, E553-E558.
[Musch 2008] Musch, M.W.; Lucioni, A.; Chang, E.B. Aldosterone regulation of intestinal Na absorption involves SGK-mediated changes in NHE3 and Na+ pump activity (2008), Am. J. Physiol. Gastrointest. Liver Physiol., 295, G909-G919.
[Kasturi 2008] Kasturi, S.; Ismail-Beigi, F. Effect of thyroid hormone on the distribution and activity of Na, K-ATPase in ventricular myocardium (2008), Arch. Biochem. Biophys., 475, 121-127.
[Belli 2009] Belli, N.M.; Faleiros, R.O.; Firmino, K.C.; Masui, D.C.; Leone, F.A.; McNamara, J.C.; Furriel, R.P. Na,K-ATPase activity and epithelial interfaces in gills of the freshwater shrimp Macrobrachium amazonicum (Decapoda, Palaemonidae) (2009), Comp. Biochem. Physiol. A, 152, 431-439.
[Silva 2008] Silva, E.C.; Masui, D.C.; Furriel, R.P.; Mantelatto, F.L.; McNamara, J.C.; Barrabin, H.; Leone, F.A.; Scofano, H.M.; Fontes, C.F. Regulation by the exogenous polyamine spermidine of Na,K-ATPase activity from the gills of the euryhaline swimming crab Callinectes danae (Brachyura, Portunidae) (2008), Comp. Biochem. Physiol. B, 149, 622-629.
[McCormick 2008] McCormick, S.D.; Regish, A.; ODea, M.F.; Shrimpton, J.M. Are we missing a mineralocorticoid in teleost fish? Effects of cortisol, deoxycorticosterone and aldosterone on osmoregulation, gill Na+,K+ -ATPase activity and isoform mRNA levels in Atlantic salmon (2008), Gen. Comp. Endocrinol., 157, 35-40.
[Duerr 2009] Duerr, K.L.; Tavraz, N.N.; Dempski, R.E.; Bamberg, E.; Friedrich, T. Functional significance of E2 state stabilization by specific alpha/beta-subunit interactions of Na,K- and H,K-ATPase (2009), J. Biol. Chem., 284, 3842-3854.
[Zhang 2009b] Zhang, D.; Hou, Q.; Wang, M.; Lin, A.; Jarzylo, L.; Navis, A.; Raissi, A.; Liu, F.; Man, H.Y. Na,K-ATPase activity regulates AMPA receptor turnover through proteasome-mediated proteolysis (2009), J. Neurosci., 29, 4498-4511.
[Ghosh 2009] Ghosh, B.; Chakraborti, T.; Kar, P.; Dey, K.; Chakraborti, S. Solubilization, purification, and reconstitution of alpha 2 beta 1 isozyme of Na+/K+ -ATPase from caveolae of pulmonary smooth muscle plasma membrane: comparative studies with DHPC, C12E8, and Triton X-100 (2009), Mol. Cell. Biochem., 323, 169-184.
[Pereyra-Alfonso 2008] Pereyra-Alfonso, S.; Del Valle Armanino, M.; Vazquez, C.; Pena, C.; Rodriguez de Lores Arnaiz, G. High-affinity neurotensin receptor is involved in phosphoinositide turnover increase by inhibition of sodium pump in neonatal rat brain (2008), Neurochem. Res., 33, 2206-2213.
[Garcia 2009] Garcia, D.G.; Bianco, E.M.; Santos, M.D.; Pereira, R.C.; Faria, M.V.; Teixeira, V.L.; Burth, P. Inhibition of mammal Na(+)K(+)-ATPase by diterpenes extracted from the Brazilian brown alga Dictyota cervicornis (2009), Phytother. Res., 23, 943-947.
[Desfrere 2009] Desfrere, L.; Karlsson, M.; Hiyoshi, H.; Malmersjoe, S.; Nanou, E.; Estrada, M.; Miyakawa, A.; Lagercrantz, H.; El Manira, A.; Lal, M.; Uhlen, P. Na,K-ATPase signal transduction triggers CREB activation and dendritic growth (2009), Proc. Natl. Acad. Sci. USA, 106, 2212-2217.
[Radzyukevich 2009] Radzyukevich, T.L.; Lingrel, J.B.; Heiny, J.A. The cardiac glycoside binding site on the Na,K-ATPase alpha2 isoform plays a role in the dynamic regulation of active transport in skeletal muscle (2009), Proc. Natl. Acad. Sci. USA, 106, 2565-2570.
[Mehter 2009] Mehter, N.S.; Sadowska, G.B.; Malaeb, S.N.; Stonestreet, B.S. Na+, K+-ATPase activity and subunit isoform protein abundance: effects of antenatal glucocorticoids in the frontal cerebral cortex and renal cortex of ovine fetuses (2009), Reprod. Sci., 16, 294-307.
[Chen 2010] Chen, R.J.; Chung, T.Y.; Li, F.Y.; Yang, W.H.; Jinn, T.R.; Tzen, J.T. Steroid-like compounds in Chinese medicines promote blood circulation via inhibition of Na+/K+ -ATPase (2010), Acta Pharmacol. Sin., 31, 696-702.
[Benziane 2009] Benziane, B.; Bjoernholm, M.; Lantier, L.; Viollet, B.; Zierath, J.R.; Chibalin, A.V. AMP-activated protein kinase activator A-769662 is an inhibitor of the Na+-K+-ATPase (2009), Am. J. Physiol. Cell Physiol., 297, C1554-C1566.
[Ochiai 2009] Ochiai, H.; Takeda, K.; Soeda, S.; Tahara, Y.; Takenaka, H.; Abe, K.; Hayashi, Y.; Noguchi, S.; Inoue, M.; Schwarz, S.; Schwarz, W.; Kawamura, M. Epigallocatechin-3-gallate is an inhibitor of Na+, K+-ATPase by favoring the E1 conformation (2009), Biochem. Pharmacol., 78, 1069-1074.
[Takada 2009] Takada, Y.; Matsuo, K.; Ogura, H.; Bai, L.; Toki, A.; Wang, L.; Ando, M.; Kataoka, T. Odoroside A and ouabain inhibit Na+/K+-ATPase and prevent NF-kappaB-inducible protein expression by blocking Na+-dependent amino acid transport (2009), Biochem. Pharmacol., 78, 1157-1166.
[Feng 2011] Feng, S.; Chen, W.; Cao, D.; Bian, J.; Gong, F.Y.; Cheng, W.; Cheng, S.; Xu, Q.; Hua, Z.C.; Yin, W. Involvement of Na+, K+-ATPase and its inhibitors in HuR-mediated cytokine mRNA stabilization in lung epithelial cells (2011), Cell. Mol. Life Sci., 68, 109-124.
[Gramigni 2009] Gramigni, E.; Tadini-Buoninsegni, F.; Bartolommei, G.; Santini, G.; Chelazzi, G.; Moncelli, M.R. Inhibitory effect of Pb2+ on the transport cycle of the Na+,K+-ATPase (2009), Chem. Res. Toxicol., 22, 1699-1704.
[Sapia 2010] Sapia, L.; Palomeque, J.; Mattiazzi, A.; Petroff, M.V. Na+/K+-ATPase inhibition by ouabain induces CaMKII-dependent apoptosis in adult rat cardiac myocytes (2010), J. Mol. Cell. Cardiol., 49, 459-468.
[Perez-Gomez 2010] Perez-Gomez, A.; Novelli, A.; Fernandez-Sanchez, M.T. Na+/K+-ATPase inhibitor palytoxin enhances vulnerability of cultured cerebellar neurons to domoic acid via sodium-dependent mechanisms (2010), J. Neurochem., 114, 28-38.
[Bruening 2009] Bruening, C.A.; Prigol, M.; Barancelli, D.A.; Nogueira, C.W.; Zeni, G. Disubstituted diaryl diselenides inhibit delta-ALA-D and Na+, K+-ATPase activities in rat brain homogenates in vitro (2009), Mol. Cell. Biochem., 332, 17-24.
[Garcia 2010] Garcia, D.G.; Amorim, L.M.; de Castro Faria, M.V.; Freire, A.S.; Santelli, R.E.; Da Fonseca, C.O.; Quirico-Santos, T.; Burth, P. The anticancer drug perillyl alcohol is a Na/K-ATPase inhibitor (2010), Mol. Cell. Biochem., 345, 29-34.
[Nguyen 2009] Nguyen, K.T.; Shin, J.W.; Rae, C.; Nanitsos, E.K.; Acosta, G.B.; Pow, D.V.; Buljan, V.; Bennett, M.R.; Else, P.L.; Balcar, V.J. Rottlerin inhibits (Na+, K+)-ATPase activity in brain tissue and alters D-aspartate dependent redistribution of glutamate transporter GLAST in cultured astrocytes (2009), Neurochem. Res., 34, 1767-1774.
[Botta 2010] Botta, P.; de Souza, F.M.; Sangrey, T.; De Schutter, E.; Valenzuela, C.F. Alcohol excites cerebellar Golgi cells by inhibiting the Na+/K+ ATPase (2010), Neuropsychopharmacology, 35, 1984-1996.
[Ogawa 2009] Ogawa, H.; Shinoda, T.; Cornelius, F.; Toyoshima, C. Crystal structure of the sodium-potassium pump (Na+,K+-ATPase) with bound potassium and ouabain (2009), Proc. Natl. Acad. Sci. USA, 106, 13742-13747.
[Homareda 2010] Homareda, H. Properties of silkworm Na+/K+-ATPase (2010), J. Biochem., 148, 623-630.
[Li 2014] Li, J.; Wang, J.; Yang, L.; Chen, Y.; Yang, Z. Changes in plasma osmolality and Na+/K+ ATPase activity of juvenile obscure puffer Takifugu obscurus following salinity challenge (2014), Biochem. Syst. Ecol., 56, 111-117.
[Holm 2015] Holm, R.; Einholm, A.P.; Andersen, J.P.; Vilsen, B. Rescue of Na+ affinity in aspartate 928 mutants of Na+,K+-ATPase by secondary mutation of glutamate 314 (2015), J. Biol. Chem., 290, 9801-9811.
[Franca 2013] Franca, J.L.; Pinto, M.R.; Lucena, M.N.; Garcon, D.P.; Valenti, W.C.; McNamara, J.C.; Leone, F.A. Subcellular localization and kinetic characterization of a gill (Na+, K+)-ATPase from the giant freshwater prawn Macrobrachium rosenbergii (2013), J. Membr. Biol., 246, 529-543.
[Leone 2015] Leone, F.A.; Lucena, M.N.; Rezende, L.A.; Garcon, D.P.; Pinto, M.R.; Mantelatto, F.L.; McNamara, J.C. A kinetic characterization of (Na+, K+)-ATPase activity in the gills of the pelagic seabob shrimp Xiphopenaeus kroyeri (Decapoda, Penaeidae) (2015), J. Membr. Biol., 248, 257-272.
[de Juan-Sanz 2013] de Juan-Sanz, J.; Nunez, E.; Villarejo-Lopez, L.; Perez-Hernandez, D.; Rodriguez-Fraticelli, A.E.; Lopez-Corcuera, B.; Vazquez, J.; Aragon, C. Na+/K+-ATPase is a new interacting partner for the neuronal glycine transporter GlyT2 that downregulates its expression in vitro and in vivo (2013), J. Neurosci., 33, 14269-14281.
[Berret 2013] Berret, E.; Nehme, B.; Henry, M.; Toth, K.; Drolet, G.; Mouginot, D. Regulation of central Na+ detection requires the cooperative action of the NaX channel and alpha1 isoform of Na+/K+-ATPase in the Na+-sensor neuronal population (2013), J. Neurosci., 33, 3067-3078.
[Sibarov 2012] Sibarov, D.A.; Bolshakov, A.E.; Abushik, P.A.; Krivoi, I.I.; Antonov, S.M. Na+,K+-ATPase functionally interacts with the plasma membrane Na+,Ca2+ exchanger to prevent Ca2+ overload and neuronal apoptosis in excitotoxic stress (2012), J. Pharmacol. Exp. Ther., 343, 596-607.
[Oliveira 2015] Oliveira, T.N.; Possidonio, A.C.; Soares, C.P.; Ayres, R.; Costa, M.L.; Quintas, L.E.; Mermelstein, C. The role of Na+/K+-ATPase during chick skeletal myogenesis (2015), PLoS ONE, 10, e0120940.
[Dias 2014] Dias, F.M.; Ribeiro, R.F.; Fernandes, A.A.; Fiorim, J.; Travaglia, T.C.; Vassallo, D.V.; Stefanon, I. Na+K+-ATPase activity and K+ channels differently contribute to vascular relaxation in male and female rats (2014), PLoS ONE, 9, e106345.
[Sepp 2014] Sepp, M.; Sokolova, N.; Jugai, S.; Mandel, M.; Peterson, P.; Vendelin, M. Tight coupling of Na+/K+-ATPase with glycolysis demonstrated in permeabilized rat cardiomyocytes (2014), PLoS ONE, 9, e99413.
[Laursen 2015] Laursen, M.; Gregersen, J.L.; Yatime, L.; Nissen, P.; Fedosova, N.U. Structures and characterization of digoxin- and bufalin-bound Na+,K+-ATPase compared with the ouabain-bound complex (2015), Proc. Natl. Acad. Sci. USA, 112, 1755-1760.
[Thundathil 2012] Thundathil, J.C.; Rajamanickam, G.D.; Kastelic, J.P.; Newton, L.D. The effects of increased testicular temperature on testis-specific isoform of Na+/K+ -ATPase in sperm and its role in spermatogenesis and sperm function (2012), Reprod. Domest. Anim., 47 Suppl 4, 170-177.
[Gregersen 2016] Gregersen, J.; Mattle, D.; Fedosova, N.; Nissen, P.; Reinhard, L. Isolation, crystallization and crystal structure determination of bovine kidney Na+,K+-ATPase (2016), Acta Crystallogr. Sect. F, 72, 282-287 .
[Sampaio 2018] Sampaio, L.S.; Iannotti, F.A.; Veneziani, L.; Borelli-Torres, R.T.; De Maio, F.; Piscitelli, F.; Reis, R.A.M.; Di Marzo, V.; Einicker-Lamas, M. Experimental ischemia/reperfusion model impairs endocannabinoid signaling and Na+/K+ ATPase expression and activity in kidney proximal tubule cells (2018), Biochem. Pharmacol., 154, 482-491 .
[Wu 2018] Wu, Q.; Chen, P.; Tu, G.; Li, M.; Pan, B.; Guo, Y.; Zhai, J.; Fu, H. Synthesis and evaluation of panaxatriol derivatives as Na+, K+-ATPase inhibitors (2018), Bioorg. Med. Chem. Lett., 28, 2885-2889 .
[Liang 2017] Liang, G.; Chung, T.; Guo, J.; Zhang, R.; Xü, W.; Tzen, J.; Jiang, R. Novel cinobufagin oxime ether derivatives as potential Na+/K+-ATPase inhibitors Synthesis, biological screening and molecular docking (2017), Chem. Res. Chin. Univ., 33, 378-383 .
[Stecyk 2017] Stecyk, J.A.; Farrell, A.P.; Vornanen, M. Na+/K+-ATPase activity in the anoxic turtle (Trachemys scripta) brain at different acclimation temperature (2017), Comp. Biochem. Physiol. A, 206, 11-16 .
[Fabri 2019] Fabri, L.M.; Lucena, M.N.; Garcon, D.P.; Moraes, C.M.; McNamara, J.C.; Leone, F.A. Kinetic characterization of the gill (Na+, K+)-ATPase in a hololimnetic population of the diadromous Amazon River shrimp Macrobrachium amazonicum (Decapoda, Palaemonidae) (2019), Comp. Biochem. Physiol. B, 227, 64-74 .
[Antunes 2017] Antunes, C.D.; Lucena, M.N.; Garcon, D.P.; Leone, F.A.; McNamara, J.C. Low salinity-induced alterations in epithelial ultrastructure, Na+/K+-ATPase immunolocalization and enzyme kinetic characteristics in the gills of the thinstripe hermit crab, Clibanarius vittatus (Anomura, Diogenidae) (2017), J. Exp. Zool. A, 327, 380-397 .
[Farias 2017] Farias, D.L.; Lucena, M.N.; Garcon, D.P.; Mantelatto, F.L.; McNamara, J.C.; Leone, F.A. A kinetic characterization of the gill (Na+, K+)-ATPase from the semi-terrestrial mangrove crab Cardisoma guanhumi Latreille, 1825 (Decapoda, Brachyura) (2017), J. Membr. Biol., 250, 517-534 .
[Lucena 2017] Lucena, M.N.; Garcon, D.P.; Fontes, C.F.; McNamara, J.C.; Leone, F.A. Polyamines regulate phosphorylation-dephosphorylation kinetics in a crustacean gill (Na+, K+)-ATPase (2017), Mol. Cell. Biochem., 429, 187-198 .
[El Moussawi 2018] El Moussawi, L.; Chakkour, M.; Kreydiyyeh, S.I. Epinephrine modulates Na+/K+ ATPase activity in Caco-2 cells via Src, p38MAPK, ERK and PGE2 (2018), PLoS ONE, 13, e0193139 .